# 2-Aminomuconate semialdehyde <=> Picolinic acid + H2O
KEGG reaction R11022

## Equation
2-Aminomuconate semialdehyde <=> Picolinic acid + H2O

## Compounds
* H2O (C00001, H2O)
* 2-Aminomuconate semialdehyde (C03824, C6H7NO3)
* Picolinic acid (C10164, C6H5NO2)

## Substrate-product pairs
* 2-Aminomuconate semialdehyde / Picolinic acid (RC01120)

## Pathways
* Tryptophan metabolism (map00380)
* Metabolic pathways (map01100)

## Comment
* non-enzymatic
